Tnni1 (MGI:MGI:105073)
GO-CAM causal activity model. Organism: Mus musculus.

Annotated activities:
- Tnni1 acts causally upstream of or within transition between fast and slow fiber [direct assay: PMID 18978355]
- Tnni1 acts causally upstream of or within ventricular cardiac muscle tissue morphogenesis [mutant phenotype: PMID 9915769]